tRNA-uridine 2-thiolation (bacteria) (MetaCyc pathway)

9 reactions in ModelSEED biochemistry, ordered through shared intermediates.

1. ATP + 2 H+ + TusE-S-sulfanylcysteine + tRNA-uridine34 <=> PPi + AMP + TusE-L-cysteine + tRNA-2-thiouridine34
  RXN0-2023.c, rxn26002
2. C15812 + TusE-L-cysteine <=> L-Cysteine-Desulfurases + TusE-S-sulfanylcysteine
  unnamed reaction, rxn45270
3. L-Cysteine + L-Cysteine-Desulfurases <=> L-Alanine + H+ + Persulfurated-L-cysteine-desulfurases
  IscS, rxn26037; EC 2.8.1.7
4. S-Adenosyl-L-methionine + tRNA-containing-5-CarbMeAminome-2-ThioU <=> S-Adenosyl-homocysteine + tRNA-Containing-5MeAminoMe-2-ThioU
  tRNA (5-methylaminomethyl-2-thiouridylate)-methyltransferase, rxn26124; EC 2.1.1.61
5. L-Cysteine + L-Cysteine-Desulfurases <=> L-Alanine + C15812
  L-cysteine:[enzyme cysteine] sulfurtransferase, rxn42413
6. S-Adenosyl-L-methionine + tRNA-Containing-5AminoMe-2-ThioUrdines <=> S-Adenosyl-homocysteine + H+ + tRNA-Containing-5MeAminoMe-2-ThioU
  unnamed reaction, rxn43480; EC 2.1.1.61
7. H2O + Glycine + GTP + Acceptor + METHYLENE-THF-GLU-N + tRNA-2-thiouridine34 <=> Phosphate + GDP + 2 H+ + Donor-H2 + tRNA-containing-5-CarbMeAminome-2-ThioU + DIHYDROFOLATE-GLU-N
  unnamed reaction, rxn45404
8. H2O + FAD + tRNA-containing-5-CarbMeAminome-2-ThioU <=> Glyoxalate + FADH2 + tRNA-Containing-5AminoMe-2-ThioUrdines
  unnamed reaction, rxn45972
9. ATP + Donor-H2 + TusE-S-sulfanylcysteine + tRNA-uridine34 <=> PPi + AMP + H+ + Acceptor + TusE-L-cysteine + tRNA-2-thiouridine34
  unnamed reaction, rxn46759

Classes: Nucleic Acid Processing; Macromolecule Modification

Contains: L-alanine biosynthesis III